Equation: a (9Z,12Z)-octadecadienoyl-containing glycerolipid + 2 Fe(II)-[cytochrome b5] + O2 + 2 H(+) = a (9Z,11E,13E)-octadecatrienoyl-containing glycerolipid + 2 Fe(III)-[cytochrome b5] + 2 H2O
Left side:
- a (9Z,12Z)-octadecadienoyl-containing glycerolipid [linoleoyl-containing glycerolipid]: CHEBI:88351; formula C18H31OR, charge 0; SMILES *C(=O)CCCCCCC/C=C\C/C=C\CCCCC
- O2 [dioxygen]: CHEBI:15379; formula O2, charge 0; SMILES O=O
- 2 x Fe(II)-[cytochrome b5]: GENERIC:10438; reactive part Fe(2+) (CHEBI:29033)
- 2 x H(+) [hydron]: CHEBI:15378; formula H, charge 1; SMILES [H+]
Right side:
- a (9Z,11E,13E)-octadecatrienoyl-containing glycerolipid [(9Z,11E,13E)-octadecatrienoyl-containing glycerolipid]: CHEBI:88254; formula C18H29OR, charge 0; SMILES *C(=O)CCCCCCC/C=C\C=C\C=C\CCCC
- 2 x Fe(III)-[cytochrome b5]: GENERIC:10439; reactive part Fe(3+) (CHEBI:29034)
- 2 x H2O [water]: CHEBI:15377; formula H2O, charge 0; SMILES O
Reaction SMILES (left to right): *C(=O)CCCCCCC/C=C\C/C=C\CCCCC.[Fe+2].[Fe+2].O=O.[H+].[H+]>>*C(=O)CCCCCCC/C=C\C=C\C=C\CCCC.[Fe+3].[Fe+3].[H]O[H].[H]O[H]
Status: approved, chemically balanced.

Enzymes curated in Swiss-Prot (3 proteins, 3 organisms):
- Impatiens balsamina (Balsam): FADX (Q9SP62; experimental; PMID:10536026)
- Momordica charantia (Bitter gourd) (Balsam pear): FADX (Q9SP61; experimental; PMID:10536026)
- Vernicia fordii (Tung oil tree) (Aleurites fordii): (Q8GZC2; experimental; PMID:12481086)

Literature: PMID:10536026, PMID:12481086

Enzyme classification: EC 1.14.19.33, Delta(12) acyl-lipid conjugase (11E,13E-forming)
Cross-references: MetaCyc RXN-8413
Rhea entry RHEA:46368.
